MNXR111328: R07735

Reaction: 2'-hydroxyformononetin = 7-hydroxy-2',4',5'-trimethoxyisoflavone
Not balanced or not checked.
Compounds:
- 2'-hydroxyformononetin (MNXM1795; chebi:77687), C16H11O5, charge -1, SMILES COC1=CC(O)=C(C2=COC3=C(C=CC([O-])=C3)C2=O)C=C1
- 7-hydroxy-2',4',5'-trimethoxyisoflavone (MNXM5580; chebi:80369), C18H16O6, charge 0, SMILES COC1=CC(OC)=C(OC)C=C1C1=COC2=CC(O)=CC=C2C1=O

The same reaction in each source database:
- KEGG R07735: 2'-Hydroxyformononetin <=> 7-Hydroxy-2',4',5'-trimethoxyisoflavone
- ModelSEED rxn07549 (R07735): 2'-Hydroformononetin = 7-Hydroxy-2',4',5'-trimethoxyisoflavone
